hsp90aa1.2 (ZFIN:ZDB-GENE-031001-3)
Organism: Danio rerio
Type: Gene Ontology causal activity model

Annotated activities:
- hsp90aa1.2 has protein binding [physical interaction: PMID 17586488]